Curated chemical-gene interactions, Comparative Toxicogenomics Database
Organism: Homo sapiens

Interactions in context:
- [the compound results in increased abundance of Eicosapentaenoic Acid] which results in decreased expression of BIRC5 mRNA (PMID 28920465)
- [the compound results in increased abundance of Eicosapentaenoic Acid] which results in decreased expression of BIRC5 protein (PMID 28920465)
- [the compound results in increased abundance of Eicosapentaenoic Acid] which results in increased activity of CASP3 protein (PMID 28920465)
- the compound inhibits the reaction [[Vehicle Emissions results in increased abundance of Particulate Matter] which results in increased expression of FOS protein] (PMID 30669248)
- the compound inhibits the reaction [[Vehicle Emissions results in increased abundance of Particulate Matter] which results in increased activity of GLB1 protein] (PMID 30669248)
- the compound inhibits the reaction [[Vehicle Emissions results in increased abundance of Particulate Matter] which results in increased phosphorylation of JUN protein] (PMID 30669248)
- the compound inhibits the reaction [[Vehicle Emissions results in increased abundance of Particulate Matter] which results in increased phosphorylation of MAP2K4 protein] (PMID 30669248)
- the compound inhibits the reaction [[Vehicle Emissions results in increased abundance of Particulate Matter] which results in increased phosphorylation of MAPK1 protein] (PMID 30669248)
- the compound inhibits the reaction [[Vehicle Emissions results in increased abundance of Particulate Matter] which results in increased phosphorylation of MAPK3 protein] (PMID 30669248)
- the compound inhibits the reaction [[Vehicle Emissions results in increased abundance of Particulate Matter] which results in increased phosphorylation of MAPK8 protein] (PMID 30669248)
- the compound inhibits the reaction [[Vehicle Emissions results in increased abundance of Particulate Matter] which results in increased expression of and results in increased activity of MMP1 protein] (PMID 30669248)
- the compound inhibits the reaction [[Vehicle Emissions results in increased abundance of Particulate Matter] which results in increased expression of MMP1 mRNA] (PMID 30669248)
- the compound inhibits the reaction [[Vehicle Emissions results in increased abundance of Particulate Matter] which results in increased expression of MMP2 protein] (PMID 30669248)
- the compound inhibits the reaction [[Vehicle Emissions results in increased abundance of Particulate Matter] which results in increased expression of MMP9 protein] (PMID 30669248)
- [the compound results in increased abundance of Eicosapentaenoic Acid] which results in increased expression of TP53 protein (PMID 28920465)

Effects on cell and tissue processes:
- [the compound results in increased abundance of Eicosapentaenoic Acid] which results in increased apoptotic process, in Lymphocytes, Cell Line, Tumor (PMID 28920465)
- the compound results in increased apoptotic process, in Caco-2 Cells (PMID 14673605)
- the compound inhibits the reaction [[Vehicle Emissions results in increased abundance of Particulate Matter] which results in increased beta-galactosidase activity], in Keratinocytes, Cell Line (PMID 30669248)
- [the compound co-treated with Fluorouracil] results in decreased cell cycle, in Caco-2 Cells (PMID 14673605)
- the compound results in decreased cell cycle, in Caco-2 Cells (PMID 14673605)
- [the compound co-treated with Fluorouracil] results in decreased cell population proliferation, in Caco-2 Cells (PMID 14673605)
- the compound results in decreased cell population proliferation, in Caco-2 Cells (PMID 14673605)
- [the compound results in increased abundance of Eicosapentaenoic Acid] which results in decreased cell population proliferation, in Lymphocytes, Cell Line, Tumor (PMID 28920465)
- the compound inhibits the reaction [[Vehicle Emissions results in increased abundance of Particulate Matter] which results in decreased cellular calcium ion homeostasis], in Keratinocytes, Cell Line, Intracellular Space (PMID 30669248)
- [the compound results in increased abundance of Eicosapentaenoic Acid] which results in decreased cellular metabolic process, in Lymphocytes, Cell Line, Tumor (PMID 28920465)
- the compound affects hormone metabolic process, in Serum (PMID 31951274)
- the compound results in increased male gonad development, in Testis (PMID 31951274)
- [the compound results in increased abundance of Eicosapentaenoic Acid] which results in increased necrotic cell death, in Lymphocytes, Cell Line, Tumor (PMID 28920465)
- the compound inhibits the reaction [[Vehicle Emissions results in increased abundance of Particulate Matter] which results in increased reactive oxygen species biosynthetic process], in Keratinocytes, Cell Line (PMID 30669248)
- the compound results in increased spermatid development, in Semen (PMID 31951274)

Compound: Fish Oils (MeSH D005395)
